RHEA:24144: isohexenylglutaconyl-CoA hydratase

Enzyme classification: EC 4.2.1.57, isohexenylglutaconyl-CoA hydratase
Equation: 3-hydroxy-3-(4-methylpent-3-en-1-yl)glutaryl-CoA = 3-(4-methylpent-3-en-1-yl)pent-2-enedioyl-CoA + H2O
Left side:
- 3-hydroxy-3-(4-methylpent-3-en-1-yl)glutaryl-CoA [3-hydroxy-3-(4-methylpent-3-en-1-yl)glutaryl-CoA(5−)]: CHEBI:57341; formula C32H47N7O20P3S, charge -5; SMILES CC(C)=CCCC(O)(CC(=O)[O-])CC(=O)SCCNC(=O)CCNC(=O)[C@H](O)C(C)(C)COP(=O)([O-])OP(=O)([O-])OC[C@H]1O[C@@H](n2cnc3c(N)ncnc32)[C@H](O)[C@@H]1OP(=O)([O-])[O-]
Right side:
- 3-(4-methylpent-3-en-1-yl)pent-2-enedioyl-CoA [3-(4-methylpent-3-en-1-yl)pent-2-enedioyl-CoA(5−)]: CHEBI:57339; formula C32H45N7O19P3S, charge -5; SMILES CC(C)=CCC/C(=C\C(=O)SCCNC(=O)CCNC(=O)[C@H](O)C(C)(C)COP(=O)([O-])OP(=O)([O-])OC[C@H]1O[C@@H](n2cnc3c(N)ncnc32)[C@H](O)[C@@H]1OP(=O)([O-])[O-])CC(=O)[O-]
- H2O [water]: CHEBI:15377; formula H2O, charge 0; SMILES O
Reaction SMILES (left to right): CC(C)=CCCC(O)(CC(=O)[O-])CC(=O)SCCNC(=O)CCNC(=O)[C@H](O)C(C)(C)COP(=O)([O-])OP(=O)([O-])OC[C@H]1O[C@@H](N2C=NC3=C2N=CN=C3N)[C@H](O)[C@@H]1OP(=O)([O-])[O-]>>CC(C)=CCC/C(=C\C(=O)SCCNC(=O)CCNC(=O)[C@H](O)C(C)(C)COP(=O)([O-])OP(=O)([O-])OC[C@H]1O[C@@H](N2C=NC3=C2N=CN=C3N)[C@H](O)[C@@H]1OP(=O)([O-])[O-])CC(=O)[O-].[H]O[H]
Status: approved, chemically balanced.
Gene Ontology function: GO:0050005 isohexenylglutaconyl-CoA hydratase activity
Cross-references: MetaCyc ISOHEXENYLGLUTACONYL-COA-HYDRATASE-RXN; KEGG R03493

Literature: PMID:14339651
